MNXR193655: reaction in the MetaNetX namespace

Reaction: pyrrolomycin A (MNXM1119537) + 4,6-dichloro-2-methylphenol (MNXM1132724) = Pyrrolomycin B (MNXM1132718)
Not balanced or not checked.
Compounds:
- pyrrolomycin A (MNXM1119537; chebi:156550), C4H2Cl2N2O2, charge 0, SMILES O=[N+]([O-])C1=CNC(Cl)=C1Cl
- 4,6-dichloro-2-methylphenol (MNXM1132724; metacycM:CPD-24078), C7H6Cl2O, charge 0, SMILES CC1=C(O)C(Cl)=CC(Cl)=C1
- Pyrrolomycin B (MNXM1132718; chebi:220052), C11H6Cl4N2O3, charge 0, SMILES O=[N+]([O-])C1=C(CC2=CC(Cl)=CC(Cl)=C2O)NC(Cl)=C1Cl

The same reaction in each source database:
- MetaCyc RXN-22095: pyrrolomycin B => pyrrolomycin A + 4,6-dichloro-2-methylphenol
